Organism: Escherichia coli K-12 MG1655
General function: transport
Specific function: Upon binding a putative inducer it probably interacts with TorS and allows it to play a role in the induction of the torCAD operon for trimethylamine N-oxide reductase.

Gene Ontology
Function: periplasmic space; transport

Protein: Periplasmic protein TorT (torT, b0994, UniProt P38683)